Kinetic measurements of one enzymatic reaction
Triticum aestivum: chlorophyllase (EC 3.1.1.14). Source: Mechanistic analysis of wheat chlorophyllase (PMID 15913540).
  - forward direction; rate law Michaelis-Menten; recombinant; pH 7, 25 °C; concentration(Chlorophyll) 0 to 0.0007 M, Km(Chlorophyll) 6.9e-05 ± 9e-06 M, kcat 9.433 ± 0.8333 s^-1, specific enz. activity 0.00025 mol s^-1 g^-1, kcat/Km(Chlorophyll) 1.37e+05 M^-1 s^-1

Reaction: H2O + Chlorophyll <-> Phytol + Chlorophyllide (SABIO-RK)